Regulon: CueR regulon
Organism: Comamonas testosteroni KF-1
Source: RegPrecise 3
Regulator type: Transcription factor
Regulation mode: activator (repressor)
Size: 2 genes in 1 operons
Method: comparative genomics reconstruction; positions are relative to the first gene's start codon
Biological process: Copper resistance
Effector: Copper ion, (Cu+)
Regulator family: MerR
Regulator locus tag: CtesDRAFT_3914
Regulog: CueR - Comamonadaceae

Regulated operons:
Operon copZ-cueR
  Site: ACCTTGTCATGATGTTAGGGT at -80 (score 4.9)
  copZ (CtesDRAFT_3915): Copper chaperone
  cueR (CtesDRAFT_3914): Copper resistance ranscriptional regulator, MerR family
